Regulated entity: PTPN12
Type: protein
Organism: Homo sapiens
Identifier: Q05209
Protein name: Tyrosine-protein phosphatase non-receptor type 12

Curated causal relations that act on it:
CDK2 (Cyclin-dependent kinase 2) down-regulates the activity of PTPN12 by phosphorylation at Ser19 (QRVQAMKsPDHNGED).
  Evidence (PMID 28842430; Homo sapiens, MDA-MB-231 cell): In the present study, we found that S19 site phosphorylation of PTPN12 by CDK2 discharged its antitumor activity by down-regulation of its inhibitory role in cell migration, but not affecting its other regulatory functions.

PRKCA (Protein kinase C alpha type) down-regulates PTPN12 by phosphorylation at Ser435 (KKLERNLsFEIKKVP), Ser39 (FMRLRRLsTKYRTEK).
  Evidence (PMID 7520867; Homo sapiens): Ptp-pest is phosphorylated in vitro by both cyclic amp-dependent protein kinase (pka) and protein kinase c (pkc) at two major sites, which we have identified as ser39 and ser435. our results suggest that both pkc and pka are capable of phosphorylating, and therefore inhibiting, ptp-pest in vivo
  Evidence (PMID 7520867; Homo sapiens): Ptp-pest is phosphorylated in vitro by both cyclic amp-dependent protein kinase (pka) and protein kinase c (pkc) at two major sites, which we have identified as ser39 and ser435 / phosphorylation of ser39 in vitro decreases the activity of ptp-pest by reducing its affinity for substrate.

STK24 (Serine/threonine-protein kinase 24) down-regulates the activity of PTPN12 by phosphorylation.
  Evidence (PMID 26910843; Homo sapiens): In addition, MST3 can phosphorylate PTP-PEST and inhibit the tyrosine phosphatase activity of PTP-PEST. MST3 directly phosphorylates and inactivates protein tyrosine phosphatase PTP-PEST, which enhances cell migration by enhancing the tyrosine phosphorylation of paxillin Y31 and Y118 [ ].